Reaction: 2 H+ + 2 NADPH + 2 O2 + Naringenin <-> 2 H2O + 2 NADP+ + Pentahydroxyflavanone (SABIO-RK)
Pathways: Flavonoid biosynthesis
KEGG Reaction: R02443